#  4-hydroxy-tetrahydrodipicolinate reductase (4-hydroxy-tetrahydrodipicolinate reductase, dapB, UniProt B7V1H1)

Organism: Pseudomonas aeruginosa LESB58
EC: 1.17.1.8
Copies in the complex: 4

## Function
Catalyzes the conversion of 4-hydroxy-tetrahydrodipicolinate (HTPA) to tetrahydrodipicolinate.

## Reactions catalysed
(2S,4S)-4-hydroxy-2,3,4,5-tetrahydrodipicolinate + Hydrogen Ion + NADPH => Water + NADP + (S)-2,3,4,5-tetrahydrodipicolinate